Reaction catalysed:
- 7-aminomethyl-7-carbaguanine + guanosine(34) in tRNA = 7-aminomethyl-7-carbaguanosine(34) in tRNA + guanine
Rhea reactions: 7-aminomethyl-7-carbaguanine + guanosine(34) in tRNA = 7-aminomethyl-7-carbaguanosine(34) in tRNA + guanine (RHEA:24104)
Cofactors recorded on its proteins: Zn(2+) (455)
Pathways recorded on its proteins:
- tRNA modification; tRNA-queuosine biosynthesis (460)

Swiss-Prot proteins (461 in 461 organisms):
- Acetivibrio thermocellus (strain ATCC 27405 / DSM 1237 / JCM 9322 / NBRC 103400 / NCIMB 10682 / NRRL B-4536 / VPI 7372) (Clostridium thermocellum): tgt (A3DE13)
- Acidithiobacillus ferrooxidans (strain ATCC 23270 / DSM 14882 / CIP 104768 / NCIMB 8455) (Ferrobacillus ferrooxidans (strain ATCC 23270)): tgt (B7J4R9)
- Acidithiobacillus ferrooxidans (strain ATCC 53993 / BNL-5-31) (Leptospirillum ferrooxidans (ATCC 53993)): tgt (B5EK08)
- Acidovorax ebreus (strain TPSY) (Diaphorobacter sp. (strain TPSY)): tgt (B9MGI1)
- Acidovorax sp. (strain JS42): tgt (A1WCK2)
- Acinetobacter baumannii (strain AB0057): tgt (B7I976)
- Acinetobacter baumannii (strain AB307-0294): tgt (B7GWL4)
- Acinetobacter baumannii (strain ACICU): tgt (B2HYN7)
- Acinetobacter baumannii (strain ATCC 17978 / DSM 105126 / CIP 53.77 / LMG 1025 / NCDC KC755 / 5377): tgt (A3M8S3)
- Acinetobacter baumannii (strain AYE): tgt (B0V625)
- Acinetobacter baumannii (strain SDF): tgt (B0VRA8)
- Acinetobacter baylyi (strain ATCC 33305 / BD413 / ADP1): tgt (Q6FEJ4)
- Actinobacillus pleuropneumoniae serotype 3 (strain JL03): tgt (B0BP03)
- Actinobacillus pleuropneumoniae serotype 5b (strain L20): tgt (A3N087)
- Actinobacillus pleuropneumoniae serotype 7 (strain AP76): tgt (B3GXF8)
- Actinobacillus succinogenes (strain ATCC 55618 / DSM 22257 / CCUG 43843 / 130Z): tgt (A6VN75)
- Aeromonas hydrophila subsp. hydrophila (strain ATCC 7966 / DSM 30187 / BCRC 13018 / CCUG 14551 / JCM 1027 / KCTC 2358 / NCIMB 9240 / NCTC 8049): tgt (A0KJ20)
- Aeromonas salmonicida (strain A449): tgt (A4SP26)
- Agrobacterium fabrum (strain C58 / ATCC 33970) (Agrobacterium tumefaciens (strain C58)): tgt (Q8UES8)
- Aliarcobacter butzleri (strain RM4018) (Arcobacter butzleri): tgt (A8ERD1)
- Aliivibrio fischeri (strain ATCC 700601 / ES114) (Vibrio fischeri): tgt (Q5E3D2)
- Aliivibrio fischeri (strain MJ11) (Vibrio fischeri): tgt (B5F9Y3)
- Aliivibrio salmonicida (strain LFI1238) (Vibrio salmonicida (strain LFI1238)): tgt (B6EK65)
- Anoxybacillus flavithermus (strain DSM 21510 / WK1): tgt (B7GFN1)
- Aquifex aeolicus (strain VF5): tgt (O67331)
- Archaeoglobus fulgidus (strain ATCC 49558 / DSM 4304 / JCM 9628 / NBRC 100126 / VC-16): tgt (O28787)
- Aromatoleum aromaticum (strain DSM 19018 / LMG 30748 / EbN1) (Azoarcus sp. (strain EbN1)): tgt (Q5P720)
- Azoarcus olearius: tgt (A1K3W9)
- Azotobacter vinelandii (strain DJ / ATCC BAA-1303): tgt (C1DE76)
- Bacillus anthracis: tgt (Q81LH2)
- Bacillus anthracis (strain A0248): tgt (C3P9A4)
- Bacillus anthracis (strain CDC 684 / NRRL 3495): tgt (C3L6U6)
- Bacillus cereus (strain 03BB102): tgt (C1ESW1)
- Bacillus cereus (strain AH187): tgt (B7HQH6)
- Bacillus cereus (strain AH820): tgt (B7JQ03)
- Bacillus cereus (strain ATCC 10987 / NRS 248): tgt (Q730B4)
- Bacillus cereus (strain ATCC 14579 / DSM 31 / CCUG 7414 / JCM 2152 / NBRC 15305 / NCIMB 9373 / NCTC 2599 / NRRL B-3711): tgt (Q817W6)
- Bacillus cereus (strain B4264): tgt (B7HE51)
- Bacillus cereus (strain G9842): tgt (B7IIS9)
- Bacillus cereus (strain Q1): tgt (B9IYZ1)
- Bacillus cereus (strain ZK / E33L): tgt (Q634C7)
- Bacillus cytotoxicus (strain DSM 22905 / CIP 110041 / 391-98 / NVH 391-98): tgt (A7GT99)
- Bacillus licheniformis (strain ATCC 14580 / DSM 13 / JCM 2505 / CCUG 7422 / NBRC 12200 / NCIMB 9375 / NCTC 10341 / NRRL NRS-1264 / Gibson 46): tgt (Q65GP9)
- Bacillus mycoides (strain KBAB4) (Bacillus weihenstephanensis): tgt (A9VIP3)
- Bacillus pumilus (strain SAFR-032): tgt (A8FFQ9)
- Bacillus subtilis (strain 168): tgt (O32053)
- Bacillus thuringiensis (strain Al Hakam): tgt (A0RJ24)
- Bacillus thuringiensis subsp. konkukian (strain 97-27): tgt (Q6HDA9)
- Bacillus velezensis (strain DSM 23117 / BGSC 10A6 / LMG 26770 / FZB42) (Bacillus amyloliquefaciens subsp. plantarum): tgt (A7Z766)
- Baumannia cicadellinicola subsp. Homalodisca coagulata: tgt (Q1LSP0)
- Blochmanniella floridana: tgt (Q7VQB1)
- Blochmanniella pennsylvanica (strain BPEN): tgt (Q493H3)
- Borrelia duttonii (strain Ly): tgt (B5RN03)
- Borrelia garinii subsp. bavariensis (strain ATCC BAA-2496 / DSM 23469 / PBi) (Borreliella bavariensis): tgt (Q65ZW4)
- Borrelia hermsii (strain HS1 / DAH): tgt (B2S1F3)
- Borrelia recurrentis (strain A1): tgt (B5RQE7)
- Borrelia turicatae (strain 91E135): tgt (A1R0N4)
- Borreliella burgdorferi (strain ATCC 35210 / DSM 4680 / CIP 102532 / B31) (Borrelia burgdorferi): tgt (O51749)
- Borreliella burgdorferi (strain ZS7) (Borrelia burgdorferi): tgt (B7J0Q4)
- Brachyspira hyodysenteriae (strain ATCC 49526 / WA1): tgt (C0R0X6)
- Brucella melitensis biotype 1 (strain ATCC 23456 / CCUG 17765 / NCTC 10094 / 16M): tgt (Q8YHB2)
- Brucella suis biovar 1 (strain 1330): tgt (Q8G0K1)
- Buchnera aphidicola subsp. Acyrthosiphon pisum (strain 5A): tgt (B8D8T4)
- Buchnera aphidicola subsp. Acyrthosiphon pisum (strain APS) (Acyrthosiphon pisum symbiotic bacterium): tgt (P57233)
- Buchnera aphidicola subsp. Acyrthosiphon pisum (strain Tuc7): tgt (B8D738)
- Buchnera aphidicola subsp. Schizaphis graminum (strain Sg): tgt (Q8KA09)
- Caldanaerobacter subterraneus subsp. tengcongensis (strain DSM 15242 / JCM 11007 / NBRC 100824 / MB4) (Thermoanaerobacter tengcongensis): tgt (Q8RAM9)
- Campylobacter concisus (strain 13826): tgt (A7ZD89)
- Campylobacter curvus (strain 525.92): tgt (A7GYD5)
- Campylobacter fetus subsp. fetus (strain 82-40): tgt (A0RPL5)
- Campylobacter hominis (strain ATCC BAA-381 / DSM 21671 / CCUG 45161 / LMG 19568 / NCTC 13146 / CH001A): tgt (A7I2I6)
- Campylobacter jejuni (strain RM1221): tgt (Q5HUF2)
- Campylobacter jejuni subsp. doylei (strain ATCC BAA-1458 / RM4099 / 269.97): tgt (A7H331)
- Campylobacter jejuni subsp. jejuni serotype O:2 (strain ATCC 700819 / NCTC 11168): tgt (Q9PNT0)
- Campylobacter jejuni subsp. jejuni serotype O:23/36 (strain 81-176): tgt (A1VZZ8)
- Campylobacter jejuni subsp. jejuni serotype O:6 (strain 81116 / NCTC 11828): tgt (A8FM59)
- Campylobacter lari (strain RM2100 / D67 / ATCC BAA-1060): tgt (B9KFT3)
- Caulobacter vibrioides (strain ATCC 19089 / CIP 103742 / CB 15) (Caulobacter crescentus): tgt (Q9A7Y1)
- Cereibacter sphaeroides (strain ATCC 17023 / DSM 158 / JCM 6121 / CCUG 31486 / LMG 2827 / NBRC 12203 / NCIMB 8253 / ATH 2.4.1.) (Rhodobacter sphaeroides): tgt (Q3J2H4)
- Cereibacter sphaeroides (strain ATCC 17029 / ATH 2.4.9) (Rhodobacter sphaeroides): tgt (A3PJT9)
- Chlamydia abortus (strain DSM 27085 / S26/3) (Chlamydophila abortus): tgt (Q5L5T1)
- Chlamydia caviae (strain ATCC VR-813 / DSM 19441 / 03DC25 / GPIC) (Chlamydophila caviae): tgt (Q822U8)
- Chlamydia felis (strain Fe/C-56) (Chlamydophila felis): tgt (Q254U7)
- Chlamydia muridarum (strain MoPn / Nigg): tgt (Q9PKK0)
- Chlamydia pneumoniae (Chlamydophila pneumoniae): tgt (Q9Z8W5)
- Chlamydia trachomatis serovar A (strain ATCC VR-571B / DSM 19440 / HAR-13): tgt (Q3KMG9)
- Chlamydia trachomatis serovar D (strain ATCC VR-885 / DSM 19411 / UW-3/Cx): tgt (O84196)
- Chlamydia trachomatis serovar L2 (strain ATCC VR-902B / DSM 19102 / 434/Bu): tgt (B0B9U3)
- Chlamydia trachomatis serovar L2b (strain UCH-1/proctitis): tgt (B0BBH3)
- Chromobacterium violaceum (strain ATCC 12472 / DSM 30191 / JCM 1249 / CCUG 213 / NBRC 12614 / NCIMB 9131 / NCTC 9757 / MK): tgt (Q7NYC7)
- Chromohalobacter israelensis (strain ATCC BAA-138 / DSM 3043 / CIP 106854 / NCIMB 13768 / 1H11) (Chromohalobacter salexigens): tgt (Q1QTM9)
- Citrobacter koseri (strain ATCC BAA-895 / CDC 4225-83 / SGSC4696): tgt (A8AK48)
- Clostridium acetobutylicum (strain ATCC 824 / DSM 792 / JCM 1419 / IAM 19013 / LMG 5710 / NBRC 13948 / NRRL B-527 / VKM B-1787 / 2291 / W): tgt (Q97GT3)
- Clostridium botulinum (strain 657 / Type Ba4): tgt (C3KTD0)
- Clostridium botulinum (strain ATCC 19397 / Type A): tgt (A7FY17)
- Clostridium botulinum (strain Hall / ATCC 3502 / NCTC 13319 / Type A): tgt (A5I6E9)
- Clostridium botulinum (strain Kyoto / Type A2): tgt (C1FKF9)
- Clostridium botulinum (strain Langeland / NCTC 10281 / Type F): tgt (A7GHT6)
- Clostridium botulinum (strain Loch Maree / Type A3): tgt (B1L0B0)
- Clostridium botulinum (strain Okra / Type B1): tgt (B1IMF1)
- Clostridium kluyveri (strain ATCC 8527 / DSM 555 / NBRC 12016 / NCIMB 10680 / K1): tgt (A5N204)
- Clostridium kluyveri (strain NBRC 12016): tgt (B9E5Q6)
- Clostridium perfringens (strain 13 / Type A): tgt (Q8XJ16)
- Clostridium perfringens (strain ATCC 13124 / DSM 756 / JCM 1290 / NCIMB 6125 / NCTC 8237 / Type A): tgt (Q0TP15)
- Clostridium perfringens (strain SM101 / Type A): tgt (Q0SRN5)
- Clostridium tetani (strain Massachusetts / E88): tgt (Q892A0)
- Cupriavidus metallidurans (strain ATCC 43123 / DSM 2839 / NBRC 102507 / CH34) (Ralstonia metallidurans): tgt (Q1LJ59)
- Cupriavidus necator (strain ATCC 17699 / DSM 428 / KCTC 22496 / NCIMB 10442 / H16 / Stanier 337) (Ralstonia eutropha): tgt (Q0K733)
- Cupriavidus pinatubonensis (strain JMP 134 / LMG 1197) (Cupriavidus necator (strain JMP 134)): tgt (Q46XG4)
- Cupriavidus taiwanensis (strain DSM 17343 / BCRC 17206 / CCUG 44338 / CIP 107171 / LMG 19424 / R1) (Ralstonia taiwanensis (strain LMG 19424)): tgt (B3R6J4)
- Cyanothece sp. (strain PCC 7425 / ATCC 29141): tgt (B8HX02)
- Dechloromonas aromatica (strain RCB): tgt (Q47AX3)
- Dehalococcoides mccartyi (strain ATCC BAA-2100 / JCM 16839 / KCTC 5957 / BAV1): tgt (A5FSU3)
- Dehalococcoides mccartyi (strain ATCC BAA-2266 / KCTC 15142 / 195) (Dehalococcoides ethenogenes (strain 195)): tgt (Q3ZAE2)
- Dehalococcoides mccartyi (strain CBDB1): tgt (Q3ZWC1)
- Deinococcus radiodurans (strain ATCC 13939 / DSM 20539 / JCM 16871 / CCUG 27074 / LMG 4051 / NBRC 15346 / NCIMB 9279 / VKM B-1422 / R1): tgt (Q9RRB5)
- Delftia acidovorans (strain DSM 14801 / SPH-1): tgt (A9BRD7)
- Desulfitobacterium hafniense (strain DSM 10664 / DCB-2): tgt (B8FQV2)
- Desulforamulus reducens (strain ATCC BAA-1160 / DSM 100696 / MI-1) (Desulfotomaculum reducens): tgt (A4J541)
- Desulforapulum autotrophicum (strain ATCC 43914 / DSM 3382 / VKM B-1955 / HRM2) (Desulfobacterium autotrophicum): tgt (C0QKY2)
- Desulforudis audaxviator (strain MP104C): tgt (B1I4K8)
- Desulfosudis oleivorans (strain DSM 6200 / JCM 39069 / Hxd3) (Desulfococcus oleovorans): tgt (A8ZRX7)
- Dichelobacter nodosus (strain VCS1703A): tgt (A5EW66)
- Dictyoglomus thermophilum (strain ATCC 35947 / DSM 3960 / H-6-12): tgt (B5YFK5)
- Dictyoglomus turgidum (strain DSM 6724 / Z-1310): tgt (B8E2N5)
- Dinoroseobacter shibae (strain DSM 16493 / NCIMB 14021 / DFL 12): tgt (A8LRQ1)
- Edwardsiella ictaluri (strain 93-146): tgt (C5BCF7)
- Enterobacter sp. (strain 638): tgt (A4W779)
- Enterococcus faecalis (strain ATCC 700802 / V583): tgt (Q837E7)
- Erwinia tasmaniensis (strain DSM 17950 / CFBP 7177 / CIP 109463 / NCPPB 4357 / Et1/99): tgt (B2VHQ1)
- Escherichia coli (strain 55989 / EAEC): tgt (B7L639)
- Escherichia coli (strain ATCC 8739 / DSM 1576 / NBRC 3972 / NCIMB 8545 / WDCM 00012 / Crooks): tgt (B1J043)
- Escherichia coli (strain K12 / DH10B): tgt (B1XEZ4)
- Escherichia coli (strain K12 / MC4100 / BW2952): tgt (C4ZTG3)
- Escherichia coli (strain K12): tgt (P0A847)
- Escherichia coli (strain SE11): tgt (B6HZK6)
- Escherichia coli (strain SMS-3-5 / SECEC): tgt (B1LJF4)
- Escherichia coli (strain UTI89 / UPEC): tgt (Q1RFD5)
- Escherichia coli O127:H6 (strain E2348/69 / EPEC): tgt (B7UJM9)
- Escherichia coli O139:H28 (strain E24377A / ETEC): tgt (A7ZIF8)
- Escherichia coli O157:H7: tgt (P0A849)
- Escherichia coli O157:H7 (strain EC4115 / EHEC): tgt (B5Z2W2)
- Escherichia coli O17:K52:H18 (strain UMN026 / ExPEC): tgt (B7N8V8)
- Escherichia coli O1:K1 / APEC: tgt (A1A876)
- Escherichia coli O45:K1 (strain S88 / ExPEC): tgt (B7MD64)
- Escherichia coli O6:H1 (strain CFT073 / ATCC 700928 / UPEC): tgt (P0A848)
- Escherichia coli O6:K15:H31 (strain 536 / UPEC): tgt (Q0TKN5)
- Escherichia coli O7:K1 (strain IAI39 / ExPEC): tgt (B7NJ96)
- Escherichia coli O8 (strain IAI1): tgt (B7M3P5)
- Escherichia coli O81 (strain ED1a): tgt (B7MPG7)
- Escherichia coli O9:H4 (strain HS): tgt (A7ZX57)
- Escherichia fergusonii (strain ATCC 35469 / DSM 13698 / CCUG 18766 / IAM 14443 / JCM 21226 / LMG 7866 / NBRC 102419 / NCTC 12128 / CDC 0568-73): tgt (B7LMI1)
- Francisella philomiragia subsp. philomiragia (strain ATCC 25017 / CCUG 19701 / FSC 153 / O#319-036): tgt (B0TYY3)
- Francisella tularensis subsp. holarctica (strain FTNF002-00 / FTA): tgt (A7NBL6)
- Francisella tularensis subsp. holarctica (strain LVS): tgt (Q2A3Y7)
- Francisella tularensis subsp. holarctica (strain OSU18): tgt (Q0BMC7)
- Francisella tularensis subsp. mediasiatica (strain FSC147): tgt (B2SHD4)
- Francisella tularensis subsp. novicida (strain ATCC 15482 / CCUG 33449 / U112): tgt (A0Q6X1)
- Francisella tularensis subsp. tularensis (strain FSC 198): tgt (Q14HA0)
- Francisella tularensis subsp. tularensis (strain SCHU S4 / Schu 4): tgt (Q5NFU8)
- Francisella tularensis subsp. tularensis (strain WY96-3418): tgt (A4IYF8)
- Fusobacterium nucleatum subsp. nucleatum (strain ATCC 25586 / DSM 15643 / BCRC 10681 / CIP 101130 / JCM 8532 / KCTC 2640 / LMG 13131 / VPI 4355): tgt (Q8RDN0)
- Geobacillus kaustophilus (strain HTA426): tgt (Q5KWR4)
- Geobacillus thermodenitrificans (strain NG80-2): tgt (A4IRA9)
- Glaesserella parasuis serovar 5 (strain SH0165) (Haemophilus parasuis): tgt (B8F3W0)
- Gloeobacter violaceus (strain ATCC 29082 / PCC 7421): tgt (Q7NMG4)
- Gluconacetobacter diazotrophicus (strain ATCC 49037 / DSM 5601 / CCUG 37298 / CIP 103539 / LMG 7603 / PAl5): tgt (A9HBJ2)
- Granulibacter bethesdensis (strain ATCC BAA-1260 / CGDNIH1): tgt (Q0BVG4)
- Haemophilus ducreyi (strain 35000HP / ATCC 700724): tgt (Q7VLQ4)
- Haemophilus influenzae (strain 86-028NP): tgt (Q4QNU3)
- Haemophilus influenzae (strain ATCC 51907 / DSM 11121 / KW20 / Rd): tgt (P44594)
- Haemophilus influenzae (strain PittEE): tgt (A5UAP3)
- Haemophilus influenzae (strain PittGG): tgt (A5UG47)
- Halalkalibacterium halodurans (strain ATCC BAA-125 / DSM 18197 / FERM 7344 / JCM 9153 / C-125) (Bacillus halodurans): tgt (Q9KDI5)
- Halothermothrix orenii (strain H 168 / OCM 544 / DSM 9562): tgt (B8CXG0)
- Hamiltonella defensa subsp. Acyrthosiphon pisum (strain 5AT): tgt (C4K8M3)
- Helicobacter acinonychis (strain Sheeba): tgt (Q17YB5)
- Helicobacter hepaticus (strain ATCC 51449 / 3B1): tgt (Q7VHX2)
- Helicobacter pylori (strain ATCC 700392 / 26695) (Campylobacter pylori): tgt (O08314)
- Helicobacter pylori (strain DSM 105292 / G27): tgt (B5ZA47)
- Helicobacter pylori (strain HPAG1): tgt (Q1CUM2)
- Helicobacter pylori (strain J99 / ATCC 700824) (Campylobacter pylori J99): tgt (Q9ZMF4)
- Helicobacter pylori (strain P12): tgt (B6JKL0)
- Helicobacter pylori (strain Shi470): tgt (B2USB2)
- Herminiimonas arsenicoxydans: tgt (A4G1Z3)
- Herpetosiphon aurantiacus (strain ATCC 23779 / DSM 785 / 114-95): tgt (A9AW42)
- Histophilus somni (strain 129Pt) (Haemophilus somnus): tgt (Q0I4R8)
- Hydrogenovibrio crunogenus (strain DSM 25203 / XCL-2) (Thiomicrospira crunogena): tgt (Q31FZ5)
- Idiomarina loihiensis (strain ATCC BAA-735 / DSM 15497 / L2-TR): tgt (Q5QVL2)
- Jannaschia sp. (strain CCS1): tgt (Q28PC5)
- Janthinobacterium sp. (strain Marseille) (Minibacterium massiliensis): tgt (A6SUU4)
- Klebsiella pneumoniae subsp. pneumoniae (strain ATCC 700721 / MGH 78578): tgt (A6T5D8)
- Klebsiella variicola (strain 342) (Klebsiella pneumoniae): tgt (B5Y0Y6)
- Koribacter versatilis (strain Ellin345): tgt (Q1IVF1)
- Lachnoclostridium phytofermentans (strain ATCC 700394 / DSM 18823 / ISDg) (Clostridium phytofermentans): tgt (A9KHU4)
- Lachnospira eligens (strain ATCC 27750 / DSM 3376 / VPI C15-48 / C15-B4) (Eubacterium eligens): tgt (C4Z563)
- Lactiplantibacillus plantarum (strain ATCC BAA-793 / NCIMB 8826 / WCFS1) (Lactobacillus plantarum): tgt (Q88V05)
- Lactococcus lactis subsp. cremoris (strain MG1363): tgt (A2RHN5)
- Lactococcus lactis subsp. cremoris (strain SK11): tgt (Q032U4)
- Lactococcus lactis subsp. lactis (strain IL1403) (Streptococcus lactis): tgt (Q9CJ54)
- Laribacter hongkongensis (strain HLHK9): tgt (C1DDA7)
- Latilactobacillus sakei subsp. sakei (strain 23K) (Lactobacillus sakei subsp. sakei): tgt (Q38YP9)
- Lawsonia intracellularis (strain PHE/MN1-00): tgt (Q1MPU5)
- Leptospira biflexa serovar Patoc (strain Patoc 1 / ATCC 23582 / Paris): tgt (B0SKS9)
- Leptospira biflexa serovar Patoc (strain Patoc 1 / Ames): tgt (B0SCA8)
- Leptospira borgpetersenii serovar Hardjo-bovis (strain JB197): tgt (Q04UC6)
- Leptospira borgpetersenii serovar Hardjo-bovis (strain L550): tgt (Q04Z48)
- Leptospira interrogans serogroup Icterohaemorrhagiae serovar Lai (strain 56601): tgt (Q8CXS3)
- Leptospira interrogans serogroup Icterohaemorrhagiae serovar copenhageni (strain Fiocruz L1-130): tgt (Q72TL3)
- Leptothrix cholodnii (strain ATCC 51168 / LMG 8142 / SP-6) (Leptothrix discophora (strain SP-6)): tgt (B1XWG6)
- Listeria innocua serovar 6a (strain ATCC BAA-680 / CLIP 11262): tgt (Q92BI4)
- Listeria monocytogenes serotype 4a (strain HCC23): tgt (B8DHL8)
- Listeria monocytogenes serotype 4b (strain CLIP80459): tgt (C1KVH7)
- Listeria monocytogenes serotype 4b (strain F2365): tgt (Q71ZE0)
- Listeria monocytogenes serovar 1/2a (strain ATCC BAA-679 / EGD-e): tgt (Q8Y700)
- Listeria welshimeri serovar 6b (strain ATCC 35897 / DSM 20650 / CCUG 15529 / CIP 8149 / NCTC 11857 / SLCC 5334 / V8): tgt (A0AIX9)
- Lysinibacillus sphaericus (strain C3-41): tgt (B1HVA1)
- Macrococcoides caseolyticum (strain JCSC5402) (Macrococcus caseolyticus): tgt (B9E716)
- Mannheimia succiniciproducens (strain KCTC 0769BP / MBEL55E): tgt (Q65S94)
- Marinobacter nauticus (strain ATCC 700491 / DSM 11845 / VT8) (Marinobacter aquaeolei): tgt (A1TZN7)
- Mesorhizobium japonicum (strain LMG 29417 / CECT 9101 / MAFF 303099) (Mesorhizobium loti (strain MAFF 303099)): tgt (Q98M57)
- Methylacidiphilum infernorum (isolate V4) (Methylokorus infernorum (strain V4)): tgt (B3DYE4)
- Methylibium petroleiphilum (strain ATCC BAA-1232 / LMG 22953 / PM1): tgt (A2SM97)
- Methylobacillus flagellatus (strain ATCC 51484 / DSM 6875 / VKM B-1610 / KT): tgt (Q1H403)
- Moorella thermoacetica (strain ATCC 39073 / JCM 9320): tgt (Q2RHU3)
- Natranaerobius thermophilus (strain ATCC BAA-1301 / DSM 18059 / JW/NM-WN-LF): tgt (B2A5K8)
- Nautilia profundicola (strain ATCC BAA-1463 / DSM 18972 / AmH): tgt (B9L8E1)
- Neisseria gonorrhoeae (strain ATCC 700825 / FA 1090): tgt (Q5F9U5)
- Neisseria gonorrhoeae (strain NCCP11945): tgt (B4RJY2)
- Neisseria meningitidis serogroup A / serotype 4A (strain DSM 15465 / Z2491): tgt (Q9JVA4)
- Neisseria meningitidis serogroup B (strain ATCC BAA-335 / MC58): tgt (Q9K096)
- Neisseria meningitidis serogroup C (strain 053442): tgt (A9M374)
- Neisseria meningitidis serogroup C / serotype 2a (strain ATCC 700532 / DSM 15464 / FAM18): tgt (A1KSY1)
- Nitratidesulfovibrio vulgaris (strain ATCC 29579 / DSM 644 / CCUG 34227 / NCIMB 8303 / VKM B-1760 / Hildenborough) (Desulfovibrio vulgaris): tgt (Q72E53)
- Nitratidesulfovibrio vulgaris (strain DP4) (Desulfovibrio vulgaris): tgt (A1VFP3)
- Nitratiruptor sp. (strain SB155-2): tgt (A6Q3Y5)
- Nitrosomonas europaea (strain ATCC 19718 / CIP 103999 / KCTC 2705 / NBRC 14298): tgt (Q82VF0)
- Nitrosomonas eutropha (strain DSM 101675 / C91 / Nm57): tgt (Q0AG55)
- Nitrosospira multiformis (strain ATCC 25196 / NCIMB 11849 / C 71): tgt (Q2Y6A3)
- Nostoc sp. (strain PCC 7120 / SAG 25.82 / UTEX 2576): tgt (Q8YVT9)
- Novosphingobium aromaticivorans (strain ATCC 700278 / DSM 12444 / CCUG 56034 / CIP 105152 / NBRC 16084 / F199): tgt (Q2G639)
- Oceanobacillus iheyensis (strain DSM 14371 / CIP 107618 / JCM 11309 / KCTC 3954 / HTE831): tgt (Q8CXC4)
- Oleidesulfovibrio alaskensis (strain ATCC BAA-1058 / DSM 17464 / G20) (Desulfovibrio alaskensis): tgt (Q30XF7)
- Paracidovorax citrulli (strain AAC00-1) (Acidovorax citrulli): tgt (A1TVN0)
- Parasynechococcus marenigrum (strain WH8102): tgt (Q7TTX7)
- Pasteurella multocida (strain Pm70): tgt (P57831)
- Pectobacterium atrosepticum (strain SCRI 1043 / ATCC BAA-672) (Erwinia carotovora subsp. atroseptica): tgt (Q6D855)
- Pectobacterium carotovorum subsp. carotovorum (strain PC1): tgt (C6DB26)
- Pediococcus pentosaceus (strain ATCC 25745 / CCUG 21536 / LMG 10740 / 183-1w): tgt (Q03ER2)
- Pelotomaculum thermopropionicum (strain DSM 13744 / JCM 10971 / SI): tgt (A5D3G6)
- Photobacterium profundum (strain SS9): tgt (Q6LU69)
- Photorhabdus laumondii subsp. laumondii (strain DSM 15139 / CIP 105565 / TT01) (Photorhabdus luminescens subsp. laumondii): tgt (Q7MB01)
- Polaromonas naphthalenivorans (strain CJ2): tgt (A1VJ15)
- Polaromonas sp. (strain JS666 / ATCC BAA-500): tgt (Q12GB2)
- Prochlorococcus marinus (strain AS9601): tgt (A2BP70)
- Prochlorococcus marinus (strain MIT 9211): tgt (A9BDP3)
- Prochlorococcus marinus (strain MIT 9215): tgt (A8G2T1)
- Prochlorococcus marinus (strain MIT 9301): tgt (A3PAZ2)
- Prochlorococcus marinus (strain MIT 9303): tgt (A2CCL1)
- Prochlorococcus marinus (strain MIT 9312): tgt (Q31CR1)
- Prochlorococcus marinus (strain MIT 9313): tgt (Q7TUM6)
- Prochlorococcus marinus (strain MIT 9515): tgt (A2BUQ2)
- Prochlorococcus marinus (strain SARG / CCMP1375 / SS120): tgt (Q7VDR5)
- Prochlorococcus marinus subsp. pastoris (strain CCMP1986 / NIES-2087 / MED4): tgt (Q7TUG0)
- Proteus mirabilis (strain HI4320): tgt (B4EU13)
- Protochlamydia amoebophila (strain UWE25): tgt (Q6MD31)
- Pseudoalteromonas atlantica (strain T6c / ATCC BAA-1087): tgt (Q15WI4)
- Pseudoalteromonas translucida (strain TAC 125): tgt (Q3ILB8)
- Pseudomonas aeruginosa (strain ATCC 15692 / DSM 22644 / CIP 104116 / JCM 14847 / LMG 12228 / 1C / PRS 101 / PAO1): tgt (Q9HXH9)
- Pseudomonas aeruginosa (strain LESB58): tgt (B7UVU4)
- Pseudomonas aeruginosa (strain UCBPP-PA14): tgt (Q02RX7)
- Pseudomonas putida (strain ATCC 47054 / DSM 6125 / CFBP 8728 / NCIMB 11950 / KT2440): tgt (Q88PL7)
- Pseudomonas syringae pv. tomato (strain ATCC BAA-871 / DC3000): tgt (Q887B0)
- Psychrobacter arcticus (strain DSM 17307 / VKM B-2377 / 273-4): tgt (Q4FRI6)
- Psychrobacter cryohalolentis (strain ATCC BAA-1226 / DSM 17306 / VKM B-2378 / K5): tgt (Q1QA23)
- Psychrobacter sp. (strain PRwf-1): tgt (A5WGS6)
- Psychromonas ingrahamii (strain DSM 17664 / CCUG 51855 / 37): tgt (A1SWU0)
- Ralstonia nicotianae (strain ATCC BAA-1114 / GMI1000) (Ralstonia solanacearum): tgt (Q8XVW4)
- Ralstonia pickettii (strain 12J): tgt (B2UC75)
- Rhizobium meliloti (strain 1021) (Ensifer meliloti) (Sinorhizobium meliloti): tgt (Q92PY4)
- Rhodopirellula baltica (strain DSM 10527 / NCIMB 13988 / SH1): tgt (Q7UWK9)
- Rickettsia africae (strain ESF-5): tgt (C3PLJ4)
- Rickettsia akari (strain Hartford): tgt (A8GPN2)
- Rickettsia bellii (strain OSU 85-389): tgt (A8GUA5)
- Rickettsia bellii (strain RML369-C): tgt (Q1RH25)
- Rickettsia canadensis (strain McKiel): tgt (A8EZT7)
- Rickettsia conorii (strain ATCC VR-613 / Malish 7): tgt (Q92GM6)
- Rickettsia felis (strain ATCC VR-1525 / URRWXCal2) (Rickettsia azadi): tgt (Q4UN16)
- Rickettsia massiliae (strain Mtu5): tgt (A8F2K6)
- Rickettsia peacockii (strain Rustic): tgt (C4K0T2)
- Rickettsia prowazekii (strain Madrid E): tgt (Q9ZCK8)
- Rickettsia rickettsii (strain Iowa): tgt (B0BUZ2)
- Rickettsia rickettsii (strain Sheila Smith): tgt (A8GTF4)
- Rickettsia typhi (strain ATCC VR-144 / Wilmington): tgt (Q68W26)
- Roseiflexus sp. (strain RS-1): tgt (A5USV3)
- Ruegeria pomeroyi (strain ATCC 700808 / DSM 15171 / DSS-3) (Silicibacter pomeroyi): tgt (Q5LQ80)
- Ruegeria sp. (strain TM1040) (Silicibacter sp.): tgt (Q1GIL3)
- Ruminiclostridium cellulolyticum (strain ATCC 35319 / DSM 5812 / JCM 6584 / H10) (Clostridium cellulolyticum): tgt (B8I6M0)
- Saccharophagus degradans (strain 2-40 / ATCC 43961 / DSM 17024): tgt (Q21KW1)
- Salmonella agona (strain SL483): tgt (B5EWT9)
- Salmonella arizonae (strain ATCC BAA-731 / CDC346-86 / RSK2980): tgt (A9MM57)
- Salmonella choleraesuis (strain SC-B67): tgt (Q57SF8)
- Salmonella dublin (strain CT_02021853): tgt (B5FKR0)
- Salmonella enteritidis PT4 (strain P125109): tgt (B5QTF4)
- Salmonella gallinarum (strain 287/91 / NCTC 13346): tgt (B5R6Q7)
- Salmonella heidelberg (strain SL476): tgt (B4T8P5)
- Salmonella newport (strain SL254): tgt (B4SWP7)
- Salmonella paratyphi A (strain AKU_12601): tgt (B5BDC8)
- Salmonella paratyphi A (strain ATCC 9150 / SARB42): tgt (Q5PFT6)
- Salmonella paratyphi B (strain ATCC BAA-1250 / SPB7): tgt (A9MX29)
- Salmonella paratyphi C (strain RKS4594): tgt (C0Q7S9)
- Salmonella schwarzengrund (strain CVM19633): tgt (B4TZI0)
- Salmonella typhi: tgt (Q8Z8Y0)
- Salmonella typhimurium (strain LT2 / SGSC1412 / ATCC 700720): tgt (Q8ZRD8)
- Serratia proteamaculans (strain 568): tgt (A8GAM5)
- Shewanella amazonensis (strain ATCC BAA-1098 / SB2B): tgt (A1S7P2)
- Shewanella baltica (strain OS155 / ATCC BAA-1091): tgt (A3D6B1)
- Shewanella baltica (strain OS185): tgt (A6WQ52)
- Shewanella baltica (strain OS195): tgt (A9KUN0)
- Shewanella baltica (strain OS223): tgt (B8EDJ7)
- Shewanella denitrificans (strain OS217 / ATCC BAA-1090 / DSM 15013): tgt (Q12PD9)
- Shewanella frigidimarina (strain NCIMB 400): tgt (Q07ZM2)
- Shewanella halifaxensis (strain HAW-EB4): tgt (B0TND4)
- Shewanella loihica (strain ATCC BAA-1088 / PV-4): tgt (A3QFF5)
- Shewanella oneidensis (strain ATCC 700550 / JCM 31522 / CIP 106686 / LMG 19005 / NCIMB 14063 / MR-1): tgt (Q8ECM3)
- Shewanella pealeana (strain ATCC 700345 / ANG-SQ1): tgt (A8H2K8)
- Shewanella piezotolerans (strain WP3 / JCM 13877): tgt (B8CLC5)
- Shewanella putrefaciens (strain CN-32 / ATCC BAA-453): tgt (A4Y8C2)
- Shewanella sediminis (strain HAW-EB3): tgt (A8FXC6)
- Shewanella sp. (strain ANA-3): tgt (A0KV50)
- Shewanella sp. (strain MR-4): tgt (Q0HKF7)
- Shewanella sp. (strain MR-7): tgt (Q0HWQ9)
- Shewanella sp. (strain W3-18-1): tgt (A1RI67)
- Shigella boydii serotype 18 (strain CDC 3083-94 / BS512): tgt (B2U4K7)
- Shigella boydii serotype 4 (strain Sb227): tgt (Q325J5)
- Shigella dysenteriae serotype 1 (strain Sd197): tgt (Q32JG0)
- Shigella flexneri: tgt (Q54177)
- Shigella flexneri serotype 5b (strain 8401): tgt (Q0T7I3)
- Shigella sonnei (strain Ss046): tgt (Q3Z503)
- Shouchella clausii (strain KSM-K16) (Alkalihalobacillus clausii): tgt (Q5WHR2)
- Sodalis glossinidius (strain morsitans): tgt (Q2NVA4)
- Solibacter usitatus (strain Ellin6076): tgt (Q029K6)
- Solidesulfovibrio magneticus (strain ATCC 700980 / DSM 13731 / RS-1) (Desulfovibrio magneticus): tgt (C4XSI9)
- Sorangium cellulosum (strain So ce56) (Polyangium cellulosum (strain So ce56)): tgt (A9FI06)
- Sphingopyxis alaskensis (strain DSM 13593 / LMG 18877 / RB2256) (Sphingomonas alaskensis): tgt (Q1GR26)
- Staphylococcus aureus (strain COL): tgt (Q5HFC4)
- Staphylococcus aureus (strain JH1): tgt (A6U2A7)
- Staphylococcus aureus (strain JH9): tgt (A5ITG3)
- Staphylococcus aureus (strain MRSA252): tgt (Q6GG65)
- Staphylococcus aureus (strain MSSA476): tgt (Q6G8T0)
- Staphylococcus aureus (strain MW2): tgt (P66906)
- Staphylococcus aureus (strain Mu3 / ATCC 700698): tgt (A7X354)
- Staphylococcus aureus (strain Mu50 / ATCC 700699): tgt (P66904)
- Staphylococcus aureus (strain N315): tgt (P66905)
- Staphylococcus aureus (strain NCTC 8325 / PS 47): tgt (Q2FXT6)
- Staphylococcus aureus (strain Newman): tgt (A6QHI1)
- Staphylococcus aureus (strain USA300 / TCH1516): tgt (A8Z2G7)
- Staphylococcus aureus (strain USA300): tgt (Q2FG88)
- Staphylococcus aureus (strain bovine RF122 / ET3-1): tgt (Q2YT91)
- Staphylococcus carnosus (strain TM300): tgt (B9DNG7)
- Staphylococcus epidermidis (strain ATCC 12228 / FDA PCI 1200): tgt (Q8CML7)
- Staphylococcus epidermidis (strain ATCC 35984 / DSM 28319 / BCRC 17069 / CCUG 31568 / BM 3577 / RP62A): tgt (Q5HNR2)
- Staphylococcus haemolyticus (strain JCSC1435): tgt (Q4L6Y4)
- Stenotrophomonas maltophilia (strain K279a): tgt (B2FN00)
- Stenotrophomonas maltophilia (strain R551-3): tgt (B4SSS1)
- Streptococcus agalactiae serotype III (strain NEM316): tgt (Q8E6X6)
- Streptococcus agalactiae serotype Ia (strain ATCC 27591 / A909 / CDC SS700): tgt (Q3K2Y7)
- Streptococcus agalactiae serotype V (strain ATCC BAA-611 / 2603 V/R): tgt (Q8E1F9)
- Streptococcus equi subsp. equi (strain 4047): tgt (C0MAH5)
- Streptococcus equi subsp. zooepidemicus (strain H70): tgt (C0MEV8)
- Streptococcus gordonii (strain Challis / ATCC 35105 / BCRC 15272 / CH1 / DL1 / V288): tgt (A8AUL3)
- Streptococcus mutans serotype c (strain ATCC 700610 / UA159): tgt (Q8DVZ3)
- Streptococcus pneumoniae (strain 70585): tgt (C1CAA6)
- Streptococcus pneumoniae (strain ATCC 700669 / Spain 23F-1): tgt (B8ZPB8)
- Streptococcus pneumoniae (strain ATCC BAA-255 / R6): tgt (P66908)
- Streptococcus pneumoniae (strain CGSP14): tgt (B2IMN3)
- Streptococcus pneumoniae (strain Hungary19A-6): tgt (B1I9B4)
- Streptococcus pneumoniae (strain JJA): tgt (C1CGY8)
- Streptococcus pneumoniae (strain P1031): tgt (C1CN05)
- Streptococcus pneumoniae (strain Taiwan19F-14): tgt (C1CTW4)
- Streptococcus pneumoniae serotype 19F (strain G54): tgt (B5E2X9)
- Streptococcus pneumoniae serotype 2 (strain D39 / NCTC 7466): tgt (Q04IB3)
- Streptococcus pneumoniae serotype 4 (strain ATCC BAA-334 / TIGR4): tgt (P66907)
- Streptococcus pyogenes serotype M1: tgt (Q9A1L6)
- Streptococcus pyogenes serotype M12 (strain MGAS2096): tgt (Q1JDS0)
- Streptococcus pyogenes serotype M12 (strain MGAS9429): tgt (Q1JNN4)
- Streptococcus pyogenes serotype M18 (strain MGAS8232): tgt (P66910)
- Streptococcus pyogenes serotype M2 (strain MGAS10270): tgt (Q1JIT0)
- Streptococcus pyogenes serotype M28 (strain MGAS6180): tgt (Q48VG9)
- Streptococcus pyogenes serotype M3 (strain ATCC BAA-595 / MGAS315): tgt (P0DF86)
- Streptococcus pyogenes serotype M3 (strain SSI-1): tgt (P0DF87)
- Streptococcus pyogenes serotype M4 (strain MGAS10750): tgt (Q1J8P1)
- Streptococcus pyogenes serotype M49 (strain NZ131): tgt (B5XJL3)
- Streptococcus pyogenes serotype M5 (strain Manfredo): tgt (A2RCC9)
- Streptococcus pyogenes serotype M6 (strain ATCC BAA-946 / MGAS10394): tgt (Q5XE18)
- Streptococcus sanguinis (strain SK36): tgt (A3CK60)
- Streptococcus suis (strain 05ZYH33): tgt (A4VW51)
- Streptococcus suis (strain 98HAH33): tgt (A4W2F8)
- Streptococcus thermophilus (strain ATCC BAA-250 / LMG 18311): tgt (Q5M2K9)
- Streptococcus thermophilus (strain ATCC BAA-491 / LMD-9): tgt (Q03IQ5)
- Streptococcus thermophilus (strain CNRZ 1066): tgt (Q5LY05)
- Streptococcus uberis (strain ATCC BAA-854 / 0140J): tgt (B9DVZ9)
- Sulfurimonas denitrificans (strain ATCC 33889 / DSM 1251) (Thiomicrospira denitrificans (strain ATCC 33889 / DSM 1251)): tgt (Q30S46)
- Sulfurovum sp. (strain NBC37-1): tgt (A6Q906)
- Symbiobacterium thermophilum (strain DSM 24528 / JCM 14929 / IAM 14863 / T): tgt (Q67Q92)
- Synechococcus elongatus (strain ATCC 33912 / PCC 7942 / FACHB-805) (Anacystis nidulans R2): tgt (Q8GAA6)
- Synechococcus sp. (strain CC9311): tgt (Q0IDF3)
- Synechococcus sp. (strain CC9605): tgt (Q3AN18)
- Synechococcus sp. (strain CC9902): tgt (Q3B088)
- Synechocystis sp. (strain ATCC 27184 / PCC 6803 / Kazusa): tgt (Q55983)
- Syntrophobacter fumaroxidans (strain DSM 10017 / MPOB): tgt (A0LFR2)
- Thermoanaerobacter pseudethanolicus (strain ATCC 33223 / 39E) (Clostridium thermohydrosulfuricum): tgt (B0K959)
- Thermoanaerobacter sp. (strain X514): tgt (B0K0M1)
- Thermodesulfovibrio yellowstonii (strain ATCC 51303 / DSM 11347 / YP87): tgt (B5YHX4)
- Thermosipho africanus (strain TCF52B): tgt (B7IDU1)
- Thermosipho melanesiensis (strain DSM 12029 / CIP 104789 / BI429): tgt (A6LMW2)
- Thermosynechococcus vestitus (strain NIES-2133 / IAM M-273 / BP-1): tgt (Q8CWM7)
- Thermotoga maritima (strain ATCC 43589 / DSM 3109 / JCM 10099 / NBRC 100826 / MSB8): tgt (Q9X1P7)
- Thermotoga neapolitana (strain ATCC 49049 / DSM 4359 / NBRC 107923 / NS-E): tgt (B9K8N7)
- Thermotoga petrophila (strain ATCC BAA-488 / DSM 13995 / JCM 10881 / RKU-1): tgt (A5IM22)
- Thermotoga sp. (strain RQ2): tgt (B1LB70)
- Thermus thermophilus (strain ATCC 27634 / DSM 579 / HB8): tgt (Q5SLI7)
- Thermus thermophilus (strain ATCC BAA-163 / DSM 7039 / HB27): tgt (Q72H19)
- Thioalkalivibrio sulfidiphilus (strain HL-EbGR7): tgt (B8GTQ4)
- Thiobacillus denitrificans (strain ATCC 25259 / T1): tgt (Q3SH61)
- Tolumonas auensis (strain DSM 9187 / NBRC 110442 / TA 4): tgt (C4L7L3)
- Treponema denticola (strain ATCC 35405 / DSM 14222 / CIP 103919 / JCM 8153 / KCTC 15104): tgt (Q73QK5)
- Verminephrobacter eiseniae (strain EF01-2): tgt (A1WFH2)
- Vesicomyosocius okutanii subsp. Calyptogena okutanii (strain HA): tgt (A5CW46)
- Vibrio atlanticus (strain LGP32) (Vibrio splendidus (strain Mel32)): tgt (B7VJR8)
- Vibrio campbellii (strain ATCC BAA-1116): tgt (A7MT83)
- Vibrio cholerae serotype O1 (strain ATCC 39315 / El Tor Inaba N16961): tgt (Q9KTY9)
- Vibrio cholerae serotype O1 (strain ATCC 39541 / Classical Ogawa 395 / O395): tgt (A5F3H2)
- Vibrio cholerae serotype O1 (strain M66-2): tgt (C3LSZ4)
- Vibrio parahaemolyticus serotype O3:K6 (strain RIMD 2210633): tgt (Q87S36)
- Vibrio vulnificus (strain CMCP6): tgt (Q8DEY0)
- Vibrio vulnificus (strain YJ016): tgt (Q7MNH1)
- Wolinella succinogenes (strain ATCC 29543 / DSM 1740 / CCUG 13145 / JCM 31913 / LMG 7466 / NCTC 11488 / FDC 602W) (Vibrio succinogenes): tgt (Q7M8N8)
- Xanthomonas campestris pv. campestris (strain 8004): tgt (Q4UVX2)
- Xanthomonas campestris pv. campestris (strain ATCC 33913 / DSM 3586 / NCPPB 528 / LMG 568 / P 25): tgt (Q8P868)
- Xanthomonas campestris pv. campestris (strain B100): tgt (B0RRR1)
- Xanthomonas citri pv. citri (strain 306): tgt (Q8PJL7)
- Xanthomonas euvesicatoria pv. vesicatoria (strain 85-10) (Xanthomonas campestris pv. vesicatoria): tgt (Q3BS37)
- Xanthomonas oryzae pv. oryzae (strain KACC10331 / KXO85): tgt (Q5GZY3)
- Xanthomonas oryzae pv. oryzae (strain MAFF 311018): tgt (Q2P2X0)
- Xanthomonas oryzae pv. oryzae (strain PXO99A): tgt (B2SIN8)
- Xylella fastidiosa (strain 9a5c): tgt (Q9PGS5)
- Xylella fastidiosa (strain M12): tgt (B0U1P6)
- Xylella fastidiosa (strain M23): tgt (B2I6T4)
- Xylella fastidiosa (strain Temecula1 / ATCC 700964): tgt (Q87EW6)
- Yersinia enterocolitica serotype O:8 / biotype 1B (strain NCTC 13174 / 8081): tgt (A1JNT0)
- Yersinia pestis: tgt (Q8ZC33)
- Yersinia pestis (strain Pestoides F): tgt (A4TPH6)
- Yersinia pestis bv. Antiqua (strain Angola): tgt (A9R351)
- Yersinia pestis bv. Antiqua (strain Antiqua): tgt (Q1C4H4)
- Yersinia pestis bv. Antiqua (strain Nepal516): tgt (Q1CLA2)
- Yersinia pseudotuberculosis serotype I (strain IP32953): tgt (Q66DW5)
- Yersinia pseudotuberculosis serotype IB (strain PB1/+): tgt (B2K6S6)
- Yersinia pseudotuberculosis serotype O:1b (strain IP 31758): tgt (A7FLF5)
- Yersinia pseudotuberculosis serotype O:3 (strain YPIII): tgt (B1JIE9)
- Zymomonas mobilis subsp. mobilis (strain ATCC 31821 / ZM4 / CP4): tgt (P28720)

This is EC 2.4.2.29, tRNA-guanosine(34) preQ1 transglycosylase.
Other names: guanine insertion enzyme; Q-insertase; TGT; tRNA guanine(34) transglycosidase; tRNA transglycosylase
Class: Transferases (EC 2.-.-.-) > Glycosyltransferases (EC 2.4.-.-) > Pentosyltransferases (EC 2.4.2.-)
Comments:
- Certain prokaryotic and eukaryotic tRNAs contain the modified base queuine at position 34.
- In eubacteria, which produce queuine de novo, the enzyme catalyzes the exchange of guanine with the queuine precursor preQ1, which is ultimately modified to queuosine.
- The enzyme can also use an earlier intermediate, preQ0, to replace guanine in unmodified tRNA(Tyr) and tRNA(Asn).
- This enzyme acts after EC 1.7.1.13 in the queuine-biosynthesis pathway. cf. EC 2.4.2.64.
